MetaCyc pathway: UTP and CTP dephosphorylation II

3 reactions in ModelSEED biochemistry, ordered through shared intermediates.

1. rxn00412 | UTP:L-glutamine amido-ligase (ADP-forming) | H2O + ATP + L-Glutamine + UTP <=> ADP + Phosphate + L-Glutamate + CTP + 2 H+ | EC 6.3.4.2; dG'0 -5.6 +/- 0.7 kcal/mol (eQuilibrator)
2. rxn22519 | ATP diphosphohydrolase (phosphate-forming) | 2 H2O + CTP => 2 Phosphate + CMP + 2 H+ | EC 3.6.1.5; dG'0 -15.5 +/- 0.7 kcal/mol (eQuilibrator)
3. rxn13414 | ATP diphosphohydrolase (phosphate-forming) | 2 H2O + UTP => 2 Phosphate + 2 H+ + UMP | EC 3.6.1.5; dG'0 -13.3 +/- 1.6 kcal/mol (dGPredictor)

Classes: UTP and CTP Dephosphorylation; Pyrimidine Ribonucleoside Degradation; Pyrimidine Nucleotide Degradation; Nucleoside and Nucleotide Degradation; Degradation/Utilization/Assimilation

Contained in: UTP and CTP dephosphorylation I